Caption: The relationship between Ras-driven signaling pathways, ROS, Hsp90, and ER stress. Ras-driven proliferation requires ROS buffering of Ras-activated ERK1/2 activity (1). ROS level is regulated in part by reduced glutathione (GSH), requiring sufficient NADPH generated by G6PD-mediated glucose oxidation via the pentose phosphate pathway (2). G6PD expression is regulated by mTOR, a component of a second Ras-driven signaling pathway that is inhibited by rapamycin (3). Hsp90 buffers cellular ROS and is essential for stabilization and activity of the ER transmembrane kinases PERK and IRE1, two components of the ER stress response machinery. The Hsp90 inhibitor IPI-504 causes ROS levels to increase while also abrogating the ER stress response (4). The combination of IPI-504 and rapamycin disrupts the balance between ROS and GSH, causing catastrophic ER stress and cell death.
Paper: Ras, ROS and proteotoxic stress: A delicate balance. Wanping Xu, et al. Cancer Cell. ;20(3):281-282. PMC3179373, Figure 1
Pathway figure: Relationship between Ras-driven signaling pathways, ROS, Hsp90, and ER stress
